References for The C-type Natriuretic Peptide (CNP) Family (TC 1.C.46)
============================================================

Kourie, J.I. (1999). A component of platypus (Ornithorhynchus anatinus) venom forms slow-kinetic cation channels. J. Mem. Biol. 172: 37-45.
Kourie, J.I. (1999). Calcium dependence of C-type natriuretic peptide-formed fast K+ channel. Am. J. Physiol. 277: C43-C50.
Kourie, J.I. (1999). Characterization of a C-type natriuretic peptide (CNP-39)-formed cation-selective channel from platypus (Ornithorhynchus anatinus) venom. J. Physiol. 518: 359-369.
Kourie, J.I. (1999). Synthetic mammalian C-type natriuretic peptide forms large cation channels. FEBS Lett. 445: 57-62.
Rubattu, S., S. Marchitti, F. Bianchi, S. Di Castro, R. Stanzione, M. Cotugno, C. Bozzao, S. Sciarretta, and M. Volpe. (2014). The C2238/αANP variant is a negative modulator of both viability and function of coronary artery smooth muscle cells. PLoS One 9: e113108.
Sothern, R.B., D.L. Vesely, E.L. Kanabrocki, R.C. Hermida, F.W. Bremner, J.L. Third, M.A. Boles, B.M. Nemchausky, J.H. Olwin, and L.E. Scheving. (1995). Temporal (circadian) and functional relationship between atrial natriuretic peptides and blood pressure. Chronobiol Int 12: 106-120.